Reaction class: S4a-S4a:*-O1d:O1d+O1d+O1d-O1d+O1d+O1d
KEGG reaction class RC00168 (atom-type changes at the reaction centre, the different atoms and the matched atoms)

[Substrate-product pairs]
Sulfate / Sulfite

[Reactions]
Sulfite + H2O + 2 Ferricytochrome c <=> Sulfate + 2 Ferrocytochrome c + 2 H+ (R00528)
Sulfite + Oxygen + H2O <=> Sulfate + Hydrogen peroxide (R00533)
Sulfite + Quinone + H2O <=> Sulfate + Hydroquinone (R11487)

[Pathways]
Sulfur metabolism (rn00920)
Metabolic pathways (rn01100)
Microbial metabolism in diverse environments (rn01120)

[Orthologs]
sulfite dehydrogenase (cytochrome) subunit B [EC:1.8.2.1] (K00386)
sulfite oxidase [EC:1.8.3.1] (K00387)
sulfite dehydrogenase (cytochrome) subunit A [EC:1.8.2.1] (K05301)
sulfite dehydrogenase (quinone) subunit SoeA [EC:1.8.5.6] (K21307)
sulfite dehydrogenase (quinone) subunit SoeB (K21308)
sulfite dehydrogenase (quinone) subunit SoeC (K21309)
